EC 1.2.1.83: 3-succinoylsemialdehyde-pyridine dehydrogenase

Reaction catalysed:
- 4-oxo-4-(pyridin-3-yl)butanal + NADP(+) + H2O = 4-oxo-4-(pyridin-3-yl)butanoate + NADPH + 2 H(+)
Comments:
- The enzyme has been characterized from the soil bacterium Pseudomonas sp. HZN6.
- It participates in the nicotine degradation pathway.
Class: Oxidoreductases (EC 1.-.-.-) > Acting on the aldehyde or oxo group of donors (EC 1.2.-.-) > With NAD(+) or NADP(+) as acceptor (EC 1.2.1.-)
Rhea reactions: 4-oxo-4-(pyridin-3-yl)butanal + NADP(+) + H2O = 4-oxo-4-(pyridin-3-yl)butanoate + NADPH + 2 H(+) (RHEA:34215)
Pathways recorded on its proteins:
- Alkaloid degradation; nicotine degradation (1)

Swiss-Prot proteins (1 in 1 organisms):
- Pseudomonas sp: ald (H8ZPX2)
